Curated chemical-gene interactions, Comparative Toxicogenomics Database (part 3 of 4)
Organism: Mus musculus

- dieckol inhibits the reaction [the compound results in increased expression of IL6 mRNA] (PMID 33347706)
- dieckol inhibits the reaction [the compound results in increased expression of IL6 protein] (PMID 33347706)
- Eugenol inhibits the reaction [[Tetradecanoylphorbol Acetate co-treated with the compound] results in increased secretion of IL6 protein] (PMID 20043298)
- [Glucaric Acid co-treated with Resveratrol] inhibits the reaction [[Tetradecanoylphorbol Acetate co-treated with the compound] results in increased expression of IL6 mRNA] (PMID 23835587)
- [Glucaric Acid co-treated with Ursolic Acid] inhibits the reaction [[Tetradecanoylphorbol Acetate co-treated with the compound] results in increased expression of IL6 mRNA] (PMID 23835587)
- Glucaric Acid inhibits the reaction [[Tetradecanoylphorbol Acetate co-treated with the compound] results in increased expression of IL6 mRNA] (PMID 23835587)
- NPPC protein inhibits the reaction [[the compound co-treated with Croton Oil] results in increased expression of IL6 mRNA] (PMID 37352108)
- NPPC protein promotes the reaction [Cisplatin inhibits the reaction [[the compound co-treated with Croton Oil] results in increased expression of IL6 mRNA]] (PMID 37352108)
- Resveratrol inhibits the reaction [[Tetradecanoylphorbol Acetate co-treated with the compound] results in increased expression of IL6 mRNA] (PMID 23835587)
- [Tetradecanoylphorbol Acetate co-treated with the compound] results in increased expression of IL6 mRNA (PMID 23835587)
- [Tetradecanoylphorbol Acetate co-treated with the compound] results in increased secretion of IL6 protein (PMID 20043298)
- Ursolic Acid inhibits the reaction [[Tetradecanoylphorbol Acetate co-treated with the compound] results in increased expression of IL6 mRNA] (PMID 23835587)
- [the compound co-treated with Croton Oil] results in increased expression of JUN mRNA (PMID 37352108)
- Cisplatin inhibits the reaction [[the compound co-treated with Croton Oil] results in increased expression of JUN mRNA] (PMID 37352108)
- Cisplatin promotes the reaction [NPPC protein inhibits the reaction [[the compound co-treated with Croton Oil] results in increased expression of JUN mRNA]] (PMID 37352108)
- [Glucaric Acid co-treated with Resveratrol] inhibits the reaction [[Tetradecanoylphorbol Acetate co-treated with the compound] results in increased expression of JUN protein] (PMID 23835587)
- [Glucaric Acid co-treated with Ursolic Acid] inhibits the reaction [[Tetradecanoylphorbol Acetate co-treated with the compound] results in increased expression of JUN protein] (PMID 23835587)
- Glucaric Acid inhibits the reaction [[Tetradecanoylphorbol Acetate co-treated with the compound] results in increased expression of JUN protein] (PMID 23835587)
- NPPC protein inhibits the reaction [[the compound co-treated with Croton Oil] results in increased expression of JUN mRNA] (PMID 37352108)
- NPPC protein promotes the reaction [Cisplatin inhibits the reaction [[the compound co-treated with Croton Oil] results in increased expression of JUN mRNA]] (PMID 37352108)
- Resveratrol inhibits the reaction [[Tetradecanoylphorbol Acetate co-treated with the compound] results in increased expression of JUN protein] (PMID 23835587)
- [Tetradecanoylphorbol Acetate co-treated with the compound] results in increased expression of JUN protein (PMID 23835587)
- Ursolic Acid inhibits the reaction [[Tetradecanoylphorbol Acetate co-treated with the compound] results in increased expression of JUN protein] (PMID 23835587)
- [Dietary Fats co-treated with Dietary Sucrose co-treated with the compound] results in decreased expression of KCTD12 protein (PMID 39910959)
- [Dietary Fats co-treated with Dietary Sucrose co-treated with the compound] results in decreased expression of KRT18 protein (PMID 39910959)
- [Dietary Fats co-treated with Dietary Sucrose co-treated with the compound] results in decreased expression of KRT8 protein (PMID 39910959)
- geraniol inhibits the reaction [[Tetradecanoylphorbol Acetate co-treated with the compound] results in increased phosphorylation of MAPK1 protein] (PMID 22760862)
- [Tetradecanoylphorbol Acetate co-treated with the compound] results in increased phosphorylation of MAPK1 protein (PMID 22760862)
- geraniol inhibits the reaction [[Tetradecanoylphorbol Acetate co-treated with the compound] results in increased phosphorylation of MAPK3 protein] (PMID 22760862)
- [Tetradecanoylphorbol Acetate co-treated with the compound] results in increased phosphorylation of MAPK3 protein (PMID 22760862)
- [epigallocatechin gallate co-treated with Polylactic Acid-Polyglycolic Acid Copolymer analog] inhibits the reaction [the compound results in increased expression of MDM2 mRNA] (PMID 23717041)
- [theaflavin co-treated with Polylactic Acid-Polyglycolic Acid Copolymer analog] inhibits the reaction [the compound results in increased expression of MDM2 mRNA] (PMID 23717041)
- theaflavin inhibits the reaction [the compound results in increased expression of MDM2 mRNA] (PMID 23717041)
- Butyric Acid inhibits the reaction [the compound affects the expression of MIR203 mRNA] (PMID 24792773)
- Butyric Acid inhibits the reaction [the compound results in increased methylation of MIR203 promoter] (PMID 24792773)
- Glucaric Acid inhibits the reaction [the compound affects the expression of MIR203 mRNA] (PMID 24792773)
- Glucaric Acid inhibits the reaction [the compound results in increased methylation of MIR203 promoter] (PMID 24792773)
- Niacinamide inhibits the reaction [the compound affects the expression of MIR203 mRNA] (PMID 24792773)
- Niacinamide inhibits the reaction [the compound results in increased methylation of MIR203 promoter] (PMID 24792773)
- [the compound co-treated with Croton Oil] results in increased expression of and results in increased activity of MMP2 protein (PMID 37352108)
- [the compound co-treated with Croton Oil] results in increased expression of MMP2 mRNA (PMID 37352108)
- Cisplatin inhibits the reaction [[the compound co-treated with Croton Oil] results in increased expression of and results in increased activity of MMP2 protein] (PMID 37352108)
- Cisplatin inhibits the reaction [[the compound co-treated with Croton Oil] results in increased expression of MMP2 mRNA] (PMID 37352108)
- Cisplatin promotes the reaction [NPPC protein inhibits the reaction [[the compound co-treated with Croton Oil] results in increased expression of and results in increased activity of MMP2 protein]] (PMID 37352108)
- Cisplatin promotes the reaction [NPPC protein inhibits the reaction [[the compound co-treated with Croton Oil] results in increased expression of MMP2 mRNA]] (PMID 37352108)
- NPPC protein inhibits the reaction [[the compound co-treated with Croton Oil] results in increased expression of MMP2 mRNA] (PMID 37352108)
- NPPC protein promotes the reaction [Cisplatin inhibits the reaction [[the compound co-treated with Croton Oil] results in increased expression of and results in increased activity of MMP2 protein]] (PMID 37352108)
- NPPC protein promotes the reaction [Cisplatin inhibits the reaction [[the compound co-treated with Croton Oil] results in increased expression of MMP2 mRNA]] (PMID 37352108)
- [the compound co-treated with Croton Oil] results in increased expression of and results in increased activity of MMP9 protein (PMID 37352108)
- [the compound co-treated with Croton Oil] results in increased expression of MMP9 mRNA (PMID 37352108)
- Cisplatin inhibits the reaction [[the compound co-treated with Croton Oil] results in increased expression of and results in increased activity of MMP9 protein] (PMID 37352108)
- Cisplatin inhibits the reaction [[the compound co-treated with Croton Oil] results in increased expression of MMP9 mRNA] (PMID 37352108)
- Cisplatin promotes the reaction [NPPC protein inhibits the reaction [[the compound co-treated with Croton Oil] results in increased expression of and results in increased activity of MMP9 protein]] (PMID 37352108)
- Cisplatin promotes the reaction [NPPC protein inhibits the reaction [[the compound co-treated with Croton Oil] results in increased expression of MMP9 mRNA]] (PMID 37352108)
- NPPC protein inhibits the reaction [[the compound co-treated with Croton Oil] results in increased expression of and results in increased activity of MMP9 protein] (PMID 37352108)
- NPPC protein inhibits the reaction [[the compound co-treated with Croton Oil] results in increased expression of MMP9 mRNA] (PMID 37352108)
- NPPC protein promotes the reaction [Cisplatin inhibits the reaction [[the compound co-treated with Croton Oil] results in increased expression of and results in increased activity of MMP9 protein]] (PMID 37352108)
- NPPC protein promotes the reaction [Cisplatin inhibits the reaction [[the compound co-treated with Croton Oil] results in increased expression of MMP9 mRNA]] (PMID 37352108)
- [sodium arsenite results in increased susceptibility to [the compound co-treated with Tetradecanoylphorbol Acetate]] which results in increased expression of MMP9 protein (PMID 35364107)
- [the compound co-treated with cumene hydroperoxide] results in increased activity of MPO protein (PMID 14972014)
- [the compound co-treated with Croton Oil] results in increased expression of MYC mRNA (PMID 20537511, 37352108)
- [the compound co-treated with Croton Oil] results in increased expression of MYC protein (PMID 20537511)
- Butyric Acid affects the reaction [the compound results in increased expression of MYC mRNA] (PMID 24792773)
- Butyric Acid inhibits the reaction [the compound results in increased expression of MYC protein] (PMID 24792773)
- Cisplatin inhibits the reaction [[the compound co-treated with Croton Oil] results in increased expression of MYC mRNA] (PMID 37352108)
- Cisplatin promotes the reaction [NPPC protein inhibits the reaction [[the compound co-treated with Croton Oil] results in increased expression of MYC mRNA]] (PMID 37352108)
- Eugenol inhibits the reaction [[the compound co-treated with Croton Oil] results in increased expression of MYC protein] (PMID 20537511)
- Glucaric Acid affects the reaction [the compound results in increased expression of MYC mRNA] (PMID 24792773)
- Glucaric Acid inhibits the reaction [the compound results in increased expression of MYC protein] (PMID 24792773)
- Niacinamide affects the reaction [the compound results in increased expression of MYC mRNA] (PMID 24792773)
- Niacinamide inhibits the reaction [the compound results in increased expression of MYC protein] (PMID 24792773)
- NPPC protein inhibits the reaction [[the compound co-treated with Croton Oil] results in increased expression of MYC mRNA] (PMID 37352108)
- NPPC protein promotes the reaction [Cisplatin inhibits the reaction [[the compound co-treated with Croton Oil] results in increased expression of MYC mRNA]] (PMID 37352108)
- [Dietary Fats co-treated with Dietary Sucrose co-treated with the compound] results in increased expression of MYH11 protein (PMID 39910959)
- [Dietary Fats co-treated with Dietary Sucrose co-treated with the compound] results in increased expression of MYL12A protein (PMID 39910959)
- [Dietary Fats co-treated with Dietary Sucrose co-treated with the compound] results in decreased expression of MYLK protein (PMID 39910959)
- [the compound co-treated with Croton Oil] results in increased expression of NFKB1 mRNA (PMID 37352108)
- Cisplatin inhibits the reaction [[the compound co-treated with Croton Oil] results in increased expression of NFKB1 mRNA] (PMID 37352108)
- Cisplatin promotes the reaction [NPPC protein inhibits the reaction [[the compound co-treated with Croton Oil] results in increased expression of NFKB1 mRNA]] (PMID 37352108)
- NPPC protein inhibits the reaction [[the compound co-treated with Croton Oil] results in increased expression of NFKB1 mRNA] (PMID 37352108)
- NPPC protein promotes the reaction [Cisplatin inhibits the reaction [[the compound co-treated with Croton Oil] results in increased expression of NFKB1 mRNA]] (PMID 37352108)
- [Tetradecanoylphorbol Acetate co-treated with the compound] results in increased expression of NFKB1 protein (PMID 23835587)
- [Ursolic Acid co-treated with Glucaric Acid] inhibits the reaction [[Tetradecanoylphorbol Acetate co-treated with the compound] results in increased expression of NFKB1 protein] (PMID 23835587)
- the compound results in decreased expression of and results in increased phosphorylation of NFKBIA protein (PMID 33347706)
- dieckol affects the reaction [the compound results in decreased expression of NFKBIA protein] (PMID 33347706)
- dieckol inhibits the reaction [the compound results in increased phosphorylation of NFKBIA protein] (PMID 33347706)
- Eugenol inhibits the reaction [[Tetradecanoylphorbol Acetate co-treated with the compound] results in increased expression of NFKBIA protein modified form] (PMID 20043298)
- [Tetradecanoylphorbol Acetate co-treated with the compound] results in increased expression of NFKBIA protein modified form (PMID 20043298)
- [the compound co-treated with Croton Oil] results in increased expression of NOS2 mRNA (PMID 37352108)
- [the compound co-treated with Croton Oil] results in increased expression of NOS2 protein (PMID 37352108)
- [the compound co-treated with Tetradecanoylphorbol Acetate] results in increased expression of NOS2 protein (PMID 32662567)
- beta-elemene inhibits the reaction [[the compound co-treated with Tetradecanoylphorbol Acetate] results in increased expression of NOS2 protein] (PMID 32662567)
- Cisplatin inhibits the reaction [[the compound co-treated with Croton Oil] results in increased expression of NOS2 mRNA] (PMID 37352108)
- Cisplatin inhibits the reaction [[the compound co-treated with Croton Oil] results in increased expression of NOS2 protein] (PMID 37352108)
- Cisplatin promotes the reaction [NPPC protein inhibits the reaction [[the compound co-treated with Croton Oil] results in increased expression of NOS2 mRNA]] (PMID 37352108)
- Cisplatin promotes the reaction [NPPC protein inhibits the reaction [[the compound co-treated with Croton Oil] results in increased expression of NOS2 protein]] (PMID 37352108)
- Eugenol inhibits the reaction [[Tetradecanoylphorbol Acetate co-treated with the compound] results in increased expression of NOS2 protein] (PMID 20043298)
- NPPC protein inhibits the reaction [[the compound co-treated with Croton Oil] results in increased expression of NOS2 mRNA] (PMID 37352108)
- NPPC protein inhibits the reaction [[the compound co-treated with Croton Oil] results in increased expression of NOS2 protein] (PMID 37352108)
- NPPC protein promotes the reaction [Cisplatin inhibits the reaction [[the compound co-treated with Croton Oil] results in increased expression of NOS2 mRNA]] (PMID 37352108)
- NPPC protein promotes the reaction [Cisplatin inhibits the reaction [[the compound co-treated with Croton Oil] results in increased expression of NOS2 protein]] (PMID 37352108)
- [Tetradecanoylphorbol Acetate co-treated with the compound] results in increased expression of NOS2 protein (PMID 20043298)
- Cisplatin promotes the reaction [NPPC protein inhibits the reaction [[the compound co-treated with Croton Oil] results in increased expression of PCNA mRNA]] (PMID 37352108)
- Cisplatin promotes the reaction [NPPC protein inhibits the reaction [[the compound co-treated with Croton Oil] results in increased expression of PCNA protein]] (PMID 37352108)
- Cisplatin promotes the reaction [NPPC protein inhibits the reaction [[the compound co-treated with Croton Oil] results in increased expression of PTGS2 mRNA]] (PMID 37352108)
- Cisplatin promotes the reaction [NPPC protein inhibits the reaction [[the compound co-treated with Croton Oil] results in increased expression of PTGS2 protein]] (PMID 37352108)
- Cisplatin promotes the reaction [NPPC protein inhibits the reaction [[the compound co-treated with Croton Oil] results in increased expression of RELA protein]] (PMID 37352108)
- Cisplatin promotes the reaction [NPPC protein inhibits the reaction [[the compound co-treated with Croton Oil] results in increased expression of TNF mRNA]] (PMID 37352108)
- Cisplatin promotes the reaction [NPPC protein inhibits the reaction [[the compound co-treated with Croton Oil] results in increased expression of VEGFA mRNA]] (PMID 37352108)
- NPPC protein inhibits the reaction [[the compound co-treated with Croton Oil] results in increased expression of PCNA mRNA] (PMID 37352108)
- NPPC protein inhibits the reaction [[the compound co-treated with Croton Oil] results in increased expression of PCNA protein] (PMID 37352108)
- NPPC protein inhibits the reaction [[the compound co-treated with Croton Oil] results in increased expression of PTGS2 mRNA] (PMID 37352108)
- NPPC protein inhibits the reaction [[the compound co-treated with Croton Oil] results in increased expression of PTGS2 protein] (PMID 37352108)
- NPPC protein inhibits the reaction [[the compound co-treated with Croton Oil] results in increased expression of RELA protein] (PMID 37352108)
- NPPC protein inhibits the reaction [[the compound co-treated with Croton Oil] results in increased expression of TNF mRNA] (PMID 37352108)
- NPPC protein inhibits the reaction [[the compound co-treated with Croton Oil] results in increased expression of VEGFA mRNA] (PMID 37352108)
- NPPC protein promotes the reaction [Cisplatin inhibits the reaction [[the compound co-treated with Croton Oil] results in increased expression of PCNA mRNA]] (PMID 37352108)
- NPPC protein promotes the reaction [Cisplatin inhibits the reaction [[the compound co-treated with Croton Oil] results in increased expression of PCNA protein]] (PMID 37352108)
- NPPC protein promotes the reaction [Cisplatin inhibits the reaction [[the compound co-treated with Croton Oil] results in increased expression of PTGS2 mRNA]] (PMID 37352108)
- NPPC protein promotes the reaction [Cisplatin inhibits the reaction [[the compound co-treated with Croton Oil] results in increased expression of PTGS2 protein]] (PMID 37352108)
- NPPC protein promotes the reaction [Cisplatin inhibits the reaction [[the compound co-treated with Croton Oil] results in increased expression of RELA protein]] (PMID 37352108)
- NPPC protein promotes the reaction [Cisplatin inhibits the reaction [[the compound co-treated with Croton Oil] results in increased expression of TNF mRNA]] (PMID 37352108)
- NPPC protein promotes the reaction [Cisplatin inhibits the reaction [[the compound co-treated with Croton Oil] results in increased expression of VEGFA mRNA]] (PMID 37352108)
- Resveratrol inhibits the reaction [the compound results in increased activity of NQO1 protein] (PMID 18694800)
- the compound binds to and results in increased activity of NR1I2 protein (PMID 33049310)
- [Dietary Fats co-treated with Dietary Sucrose co-treated with the compound] results in increased expression of PADI6 protein (PMID 39910959)
- [the compound co-treated with Croton Oil] results in increased expression of PCNA mRNA (PMID 37352108)
- [the compound co-treated with Croton Oil] results in increased expression of PCNA protein (PMID 37352108)
- [the compound co-treated with Tetradecanoylphorbol Acetate] affects the expression of PCNA protein (PMID 25770929)
- [the compound co-treated with Tetradecanoylphorbol Acetate] results in increased expression of PCNA mRNA (PMID 32662567)
- [the compound co-treated with Tetradecanoylphorbol Acetate] results in increased expression of PCNA protein (PMID 20043298)
- beta-elemene inhibits the reaction [[the compound co-treated with Tetradecanoylphorbol Acetate] results in increased expression of PCNA mRNA] (PMID 32662567)
- Cisplatin inhibits the reaction [[the compound co-treated with Croton Oil] results in increased expression of PCNA mRNA] (PMID 37352108)
- Cisplatin inhibits the reaction [[the compound co-treated with Croton Oil] results in increased expression of PCNA protein] (PMID 37352108)
- Eugenol inhibits the reaction [[the compound co-treated with Tetradecanoylphorbol Acetate] results in increased expression of PCNA protein] (PMID 20043298)
- [Glucaric Acid co-treated with Plant Extracts] inhibits the reaction [the compound results in increased expression of PCNA mRNA] (PMID 20103723)
- Masoprocol affects the reaction [[the compound co-treated with Tetradecanoylphorbol Acetate] affects the expression of PCNA protein] (PMID 25770929)
- [Resveratrol co-treated with Ellagic Acid] inhibits the reaction [the compound results in increased expression of PCNA mRNA] (PMID 20103723)
- [Resveratrol co-treated with Plant Extracts] inhibits the reaction [the compound results in increased expression of PCNA mRNA] (PMID 20103723)
- [sodium arsenite results in increased susceptibility to [the compound co-treated with Tetradecanoylphorbol Acetate]] which results in increased expression of PCNA protein (PMID 35364107)
- Tacrolimus affects the reaction [[the compound co-treated with Tetradecanoylphorbol Acetate] affects the expression of PCNA protein] (PMID 25770929)
- Tacrolimus affects the reaction [Tacrolimus affects the reaction [[the compound co-treated with Tetradecanoylphorbol Acetate] affects the expression of PCNA protein]] (PMID 25770929)
- [Dietary Fats co-treated with Dietary Sucrose co-treated with the compound] results in increased expression of PFN1 protein (PMID 39910959)
- POR protein results in decreased abundance of the compound (PMID 22595614)
- the compound binds to and results in increased activity of PPARG protein (PMID 33049310)
- Celecoxib inhibits the reaction [PTGER1 results in increased susceptibility to the compound] (PMID 21739481)
- PTGER1 results in increased susceptibility to the compound (PMID 21739481)
- PTGS2 gene mutant form inhibits the reaction [PTGER1 results in increased susceptibility to the compound] (PMID 21739481)
- [the compound co-treated with Croton Oil] results in increased expression of PTGS2 mRNA (PMID 37352108)
- [the compound co-treated with Croton Oil] results in increased expression of PTGS2 protein (PMID 16517061, 37352108)
- [the compound co-treated with Tetradecanoylphorbol Acetate] results in increased expression of PTGS2 protein (PMID 32662567)
- amarogentin inhibits the reaction [[the compound co-treated with Croton Oil] results in increased expression of PTGS2 protein] (PMID 16517061)
- beta-elemene inhibits the reaction [[the compound co-treated with Tetradecanoylphorbol Acetate] results in increased expression of PTGS2 protein] (PMID 32662567)
- Cisplatin inhibits the reaction [[the compound co-treated with Croton Oil] results in increased expression of PTGS2 mRNA] (PMID 37352108)
- Cisplatin inhibits the reaction [[the compound co-treated with Croton Oil] results in increased expression of PTGS2 protein] (PMID 37352108)
- dieckol inhibits the reaction [the compound results in increased expression of PTGS2 mRNA] (PMID 33347706)
- [epigallocatechin gallate co-treated with Polylactic Acid-Polyglycolic Acid Copolymer analog] inhibits the reaction [the compound results in increased expression of PTGS2 mRNA] (PMID 23717041)
- Eugenol inhibits the reaction [[Tetradecanoylphorbol Acetate co-treated with the compound] results in increased expression of PTGS2 protein] (PMID 20043298)
- Glucaric Acid inhibits the reaction [[Tetradecanoylphorbol Acetate co-treated with the compound] results in increased expression of PTGS2 mRNA] (PMID 23835587)
- Plant Extracts inhibits the reaction [[the compound co-treated with Croton Oil] results in increased expression of PTGS2 protein] (PMID 16517061)
- [Resveratrol co-treated with Glucaric Acid] inhibits the reaction [[Tetradecanoylphorbol Acetate co-treated with the compound] results in increased expression of PTGS2 mRNA] (PMID 23835587)
- Resveratrol inhibits the reaction [[Tetradecanoylphorbol Acetate co-treated with the compound] results in increased expression of PTGS2 mRNA] (PMID 23835587)
- [Tetradecanoylphorbol Acetate co-treated with the compound] results in increased expression of PTGS2 mRNA (PMID 23835587)
- [Tetradecanoylphorbol Acetate co-treated with the compound] results in increased expression of PTGS2 protein (PMID 20043298)
- [theaflavin co-treated with Polylactic Acid-Polyglycolic Acid Copolymer analog] inhibits the reaction [the compound results in increased expression of PTGS2 mRNA] (PMID 23717041)
- theaflavin inhibits the reaction [the compound results in increased expression of PTGS2 mRNA] (PMID 23717041)
- [Ursolic Acid co-treated with Glucaric Acid] inhibits the reaction [[Tetradecanoylphorbol Acetate co-treated with the compound] results in increased expression of PTGS2 mRNA] (PMID 23835587)
- Ursolic Acid inhibits the reaction [[Tetradecanoylphorbol Acetate co-treated with the compound] results in increased expression of PTGS2 mRNA] (PMID 23835587)
- geraniol inhibits the reaction [[Tetradecanoylphorbol Acetate co-treated with the compound] results in increased expression of RAF1 protein] (PMID 22760862)
- [Tetradecanoylphorbol Acetate co-treated with the compound] results in increased expression of RAF1 protein (PMID 22760862)
- [the compound co-treated with Croton Oil] results in increased expression of RELA protein (PMID 37352108)
- Cisplatin inhibits the reaction [[the compound co-treated with Croton Oil] results in increased expression of RELA protein] (PMID 37352108)
- Eugenol inhibits the reaction [[Tetradecanoylphorbol Acetate co-treated with the compound] results in increased expression of RELA protein] (PMID 20043298)
- [Tetradecanoylphorbol Acetate co-treated with the compound] results in increased expression of RELA protein (PMID 20043298)
- [Dietary Fats co-treated with Dietary Sucrose co-treated with the compound] results in decreased expression of RPL34 protein (PMID 39910959)
- [Dietary Fats co-treated with Dietary Sucrose co-treated with the compound] results in increased expression of RPL36A-PS1 protein (PMID 39910959)
- [Dietary Fats co-treated with Dietary Sucrose co-treated with the compound] results in decreased expression of RPL8 protein (PMID 39910959)
- [Dietary Fats co-treated with Dietary Sucrose co-treated with the compound] results in decreased expression of S100A11 protein (PMID 39910959)
- [Dietary Fats co-treated with Dietary Sucrose co-treated with the compound] results in decreased expression of S100A6 protein (PMID 39910959)
- [Dietary Fats co-treated with Dietary Sucrose co-treated with the compound] results in increased expression of S100A9 protein (PMID 39910959)
- [the compound co-treated with 12-O-tetradecanoylphorbol-1,3-acetate] results in decreased expression of and results in decreased activity of SOD2 protein (PMID 22009531)
- [the compound co-treated with 12-O-tetradecanoylphorbol-1,3-acetate] results in decreased expression of SOD2 mRNA (PMID 22009531)
- SOD2 protein inhibits the reaction [[Tetradecanoylphorbol Acetate co-treated with the compound] results in increased abundance of 4-hydroxy-2-nonenal] (PMID 11507057)
- SOD2 protein results in decreased susceptibility to [Tetradecanoylphorbol Acetate co-treated with the compound] (PMID 11507057)

Compound: 9,10-Dimethyl-1,2-benzanthracene (MeSH D015127)
